Relations of Homo sapiens PCK2 in Recon X, through Pathway Commons
These relations were computed from reaction records, so a cited paper may support only one of the underlying steps.

PCK2 catalyses a step that follows the step catalysed by GOT2 [PMID 6930651, 8645161]; MDH2 [PMID 8645161, 9657976, 9792106, 9933076, 15565635, 16740313 and 4 more]; PC [PMID 4826475, 6548474, 8645161, 9585002, 9657976, 10229653 and 5 more].
PCK2 controls consumption of Oxaloacetate [PMID 8645161].
PCK2 controls production of phosphoenolpyruvate [PMID 8645161].